fatty acylamide amidohydrolase
KEGG reaction R09536

[Equation]
Anandamide + H2O <=> Arachidonate + Ethanolamine

[Compounds]
* H2O (C00001, H2O)
* Ethanolamine (C00189, C2H7NO)
* Arachidonate (C00219, C20H32O2)
* Anandamide (C11695, C22H37NO2)

[Substrate-product pairs]
* Arachidonate / Anandamide (RC00090)
* Ethanolamine / Anandamide (RC00096)

[Enzymes]
* fatty acid amide hydrolase (EC 3.5.1.99)

[Cross-references]
* RHEA: 26139
